Caption: The hypothetical pathway of this study. All the important molecular and pathways were indicated. Briefly, AMPK is a preferential substrate of Compound C than Akt in normal conditions. When TiO₂ NZs were added to cells, they inhibited the expression of AMPK and mTOR proteins, then with extra addition of Compound C or phenformin turned to inhibit the candidate target of Akt, and exerted contrary effects on regulating autophagy
Paper: Nanozymes subvert pharmacological conventions: insights from counteracting the placental side effects of TiO₂ nanozymes. Yuping Zhang, et al. J Nanobiotechnology. 2026;24(NA). PMC12977664, F1
Pathway figure: Hypothetical pathway of this study
